Schematic diagram showing the signaling pathways involved in NTHI-induced IL-8 transcription
Up-Regulation of Interleukin-8 by Novel Small Cytoplasmic Molecules of Nontypeable Haemophilus influenzae via p38 and Extracellular Signal-Regulated Kinase Pathways . Beinan Wang, et al. Infect Immun. 2003 Oct;71(10):5523-5530. PMC201079, F8

Schematic diagram showing the signaling pathways involved in NTHI-induced IL-8 transcription. The small cytoplasmic molecules (○) released from lysed NTHI cells activate p38 and ERK MAP kinase pathways, and probably NF-κB through the ERK pathway, leading to IL-8 expression (▵). High levels of IL-8 secreted by epithelial cells cause massive infiltration and activation of neutrophils in infected tissue, resulting in neutrophil-mediated tissue destruction. The PI3K-Akt pathway of epithelial cells is also activated due to interaction of IL-8 with receptor, which may account for other epithelial responses to NTHI infection.
